OR8D1 (olfactory receptor, family 8, subfamily D, member 1)
Signalling relations curated in SPIKE. Organism: Homo sapiens.

Member of: Olfactory receptors-F8 (family)